XRN1 (Homo sapiens): relations recorded in Comparative Toxicogenomics Database
This database curates links between chemicals and genes. Its gene-to-gene pairs are inferred by rule, often only because both genes are linked to the same chemical, so the cited papers may not show a direct effect.

XRN1 has its expression controlled by MIR204 [PMID 25797256].
XRN1 has its state changed by AQP7 [PMID 11972053, 32406909]; AQP9 [PMID 11972053, 19341753, 32406909]; AS3MT [PMID 28537708, 32406909]; CTSL [PMID 23968587, 32406909]; GSTO1 [PMID 16930657, 32406909]; PNP [PMID 12928150, 19248796, 32406909]; SLCO1B1 [PMID 16479312, 32406909].
XRN1 is affected by 17beta-hydroxy-17-methylestra-4,9,11-trien-3-one [PMID 25797256]; 2-methylcholine [PMID 21179406]; CGP 52608 [PMID 28238834]; N(alpha)-methyl-L-tryptophan [PMID 31054353]; all-trans-retinoic acid [PMID 33167477]; aristolochic acid A [PMID 33212167]; arsenite(3-) [PMID 32406909]; benzo[a]pyrene [PMID 20064835]; butanal [PMID 26079696]; cisplatin [PMID 27392435]; coumarin [PMID 35688186]; crocidolite asbestos [PMID 18687144]; cyclosporin A [PMID 25562108]; doxorubicin [PMID 29803840]; ivermectin [PMID 32959892]; methyl methanesulfonate [PMID 23649840, 26011545]; methylmercury chloride [PMID 28001369]; nickel atom [PMID 24768652]; paracetamol [PMID 21420995]; perfluorooctane-1-sulfonic acid [PMID 27153767]; polychlorobiphenyl [PMID 21334430]; ribonucleotide; sunitinib [PMID 31533062]; valproic acid [PMID 23179753, 25979313].
XRN1 is in a complex with G3BP1; RORA.